Signed pathway graph from NCI-PID. Organism: Homo sapiens.

- B-Lymphocyte activates or gives rise to (+) PI3K
- B-Lymphocyte activates transcription of (+) EGR2; THY1; IGHE; MHC II antigens; FCER2; IGHG1; BCL-XL; IRF4; LTA
- positive regulation of NF-kappaB transcription factor activity activates transcription of (+) IGHE; COL1A2; IgHG3; CCL11; AICDA
- CEBPB activates transcription of (+) IGHE; ARG1; IGHG1
- BCL6 represses transcription of (-) IGHE
- BCL6 suppresses (-) T-helper 2 cell differentiation (process)
- Fibroblast activates transcription of (+) COL1A1; COL1A2
- T-Lymphocyte promotes (+) mitosis (process)
- CD40LG activates transcription of (+) IRF4
- GTF3A activates transcription of (+) COL1A1
- HMGA1 represses transcription of (-) IGHE
- IRF4/BCL6 represses transcription of (-) FCER2
- Keratinocyte promotes (+) MAPKKK cascade (process)
- Macrophage activates transcription of (+) ARG1
- PI-4-5-P2 activates or gives rise to (+) PI-3-4-5-P3
- SP1 activates transcription of (+) COL1A2
- SPI1 activates transcription of (+) ARG1
- STAT6 (dimer)/PARP14 activates transcription of (+) FCER2
- a-cMyb represses transcription of (-) IGHE
- mast cell activation activates or gives rise to (+) STAT6 (cleaved dimer)
- STAT6 (dimer) is a complex of STAT6
- STAT6 (dimer) activates or gives rise to (+) STAT6 (cleaved dimer); STAT6 (dimer)
- STAT6 (dimer) activates transcription of (+) EGR2; THY1; IGHE; MHC II antigens; IgHG3; COL1A1; ARG1; CCL11; COL1A2; IGHG1; BCL-XL; LTA; AICDA; TFF3; ITGB3; PSEL; RETNLB; IL4; IL5; ALOX15; IL4R; CCL26; CCL17; IL13RA2; OPRM1; PIGR; IL10
- STAT6 (dimer) promotes (+) T cell proliferation (process); T-helper 2 cell differentiation (process)
- STAT6 (dimer) suppresses (-) T-helper 1 cell differentiation (process)
- EGR2 activates transcription of (+) FCER2
- IL4/IL4R/JAK1/IL2R gamma/JAK3/FES/IRS2 is a complex of IRS2, IL4/IL4R/JAK1/IL2R gamma/JAK3/FES
- IL4/IL4R/JAK1/IL2R gamma/JAK3/FES/IRS2 activates or gives rise to (+) PI3K
- IL4/IL4R/JAK1/IL2R gamma/JAK3/FES/IRS2 promotes (+) T-helper 2 cell differentiation (process); T cell proliferation (process)
- IL4/IL4R/JAK1 is a complex of IL4R/JAK1, IL4
- IL4/IL4R/JAK1/IL2R gamma/JAK3 is a complex of SOCS1, SOCS5, IL2R gamma/JAK3, IL4/IL4R/JAK1
- IL4/IL4R/JAK1/IL2R gamma/JAK3 activates or gives rise to (+) STAT6 (cleaved dimer); MAPK14; CBL; STAT6
- IL4/IL4R/JAK1/IL2R gamma/JAK3 activates transcription of (+) IRF4
- IL4/IL4R/JAK1/IL2R gamma/JAK3/Dok-R is a complex of DOK2, IL4/IL4R/JAK1/IL2R gamma/JAK3
- IL4/IL4R/JAK1/IL2R gamma/JAK3/SHP1 is a complex of PTPN6, IL4/IL4R/JAK1/IL2R gamma/JAK3
- IL4/IL4R/JAK1/IL2R gamma/JAK3/SHP1 activates or gives rise to (+) PI3K
- IL4/IL4R/JAK1/IL2R gamma/JAK3/SHP1 inhibits (-) STAT6
- IL4/IL4R/JAK1/IL2R gamma/JAK3/SHIP is a complex of SHIP, IL4/IL4R/JAK1/IL2R gamma/JAK3
- CBL activates or gives rise to (+) PI3K
- IL4/IL4R/JAK1/IL2R gamma/JAK3/SHC/SHIP is a complex of B-Lymphocyte, SHIP, SHC1, IL4/IL4R/JAK1/IL2R gamma/JAK3
- IL4/IL4R/JAK1/IL2R gamma/JAK3/SHC/SHIP/GRB2 is a complex of GRB2, IL4/IL4R/JAK1/IL2R gamma/JAK3/SHC/SHIP
- IL4/IL4R/JAK1/IL2R gamma/JAK3/SHC/SHIP/GRB2 promotes (+) MAPKKK cascade (process)
- IL4/IL4R/JAK1/IL2R gamma/JAK3/IRS1 is a complex of IRS1, IL4/IL4R/JAK1/IL2R gamma/JAK3
- IL4/IL4R/JAK1/IL2R gamma/JAK3/IRS1 activates or gives rise to (+) PI3K
- PI3K activates or gives rise to (+) PI-3-4-5-P3; AKT1; PI3K; FRAP1
- PI-3-4-5-P3 activates or gives rise to (+) AKT1; FRAP1
- FRAP1 activates or gives rise to (+) RPS6KB1
- FRAP1 promotes (+) mitosis (process)
- IL4/IL4R/JAK1/IL2R gamma/JAK3/FES is a complex of FES, IL4/IL4R/JAK1/IL2R gamma/JAK3
- MAPK14 activates transcription of (+) SOCS3
- IRF4 activates transcription of (+) FCER2
- STAT6 (dimer)/ETS1 is a complex of IL4/IL4R/JAK1/IL2R gamma/JAK3, ETS1, STAT6 (dimer)
- STAT6 (dimer)/ETS1 activates transcription of (+) SOCS1
- IL4/IL4R/JAK1/IL13RA1/JAK2 is a complex of SOCS1, IL13RA1/JAK2, IL4/IL4R/JAK1
- IL4/IL4R/JAK1/IL13RA1/JAK2 activates or gives rise to (+) STAT6
- STAT6 (cleaved dimer) represses transcription of (-) IL4
- STAT5 (dimer)-active is a complex of IL4/IL4R/JAK1/IL2R gamma/JAK3, positive regulation of NF-kappaB transcription factor activity, T-Lymphocyte, STAT5

Genes (58): AICDA, AKT1, ALOX15, ARG1, BCL2L1, BCL6, CBL, CCL11, CCL17, CCL26, CD40LG, CEBPB, COL1A1, COL1A2, DOK2, EGR2, ETS1, FCER2, FES, GRB2, GTF3A, HMGA1, IGHE, IGHG1, IGHG3, IL10, IL13RA1, IL13RA2, IL4, IL4R, IL5, INPP5D, IRF4, IRS1, IRS2, ITGB3, JAK1, JAK2, JAK3, LTA, MAPK14, MTOR, OPRM1, PARP14, PIGR, PTPN6, RETNLB, RPS6KB1, SELP, SHC1, SOCS1, SOCS3, SOCS5, SP1, SPI1, STAT6, TFF3, THY1

Pathway: IL4-mediated signaling events